Metabolic engineering of the E
Replacement of Thymidine by a Modified Base in the E. coli genome. Angad P. Mehta, et al. J Am Chem Soc. ;138(23):7272-7275. PMC5218517, F2

Metabolic engineering of the E. coli pyrimidine triphosphate biosynthetic pathway and incorporation of 5hmU into E. coli DNA.

Candidate Homo sapiens genes, from OCR of the figure and alias matching: EMP1, GTPBP1
